SynGO synapse annotation of Mal2
GO-CAM causal activity model. Organism: Rattus norvegicus.
Rationale: Gronborg, M et al compared the protein composition of synaptic vesicles enriched either in VGLUT-1 or VGAT by mass spectrometry and validated the data by means of microscopy and immunoblotting. Among the differentially distributed proteins between the two SV subpopulations, MAL2 protein was identified as preferentially enriched in the VGLUT1-containing SV fracton (Fig. 2B and Table 1 - quantitative proteomic comparison of proteins from immunoisolated SVs). MAL2, predicted to contain four transmembrane domains, was mainly enriched in the VGLUT-1-specific SVs as shown by immunoblotting with newly raised antibody (Fig. 3, Fig 6 C-E): Pronase treatment of synaptic vesicles (Stenius et al.1995) and Triton X-114 extraction (Bordier 1981) helped identifying MAL2 as integral protein in the SVs with its N-terminus exposed in the cytoplasm and not into the vesicular lumen. MAL2 was strongly enriched in subcellular fractionation of whole rat brain similar to synaptophysin, Rab3a, synaptotagmin-1 and VGLUT-2 in the CPG-SV fraction (Fig. 6C). This finding was confirmed by EM immunogold double labeling of MAL2 and VGLUT-1 (Fig. 6D). MAL2 showed preferential expression in brain and liver as surveyed by immunoblotting of rat tissue samples (Fig. 6E). Finally, double immunofluorescent labeling of MAL2 with either VGLUT-1 or VGAT in primary cultures of hippocampal neurons (Fig. 7) as well as in mouse and rat hippocampal and cerebellar sections (Fig. 8 A-D) confirmed selective but not exclusive presence of MAL2 in glutamatergic neurons. Double immunogold labeling of MAL2 and VGLUT-1 in mossy fiber terminals (rat CA3 area) (Fig. 8E, Fig S4 C-D) indicated vesicular colocalization of both proteins on SVs.. Experimental description: Materials&Methods Immunoisolation. Affinity purified VGLUT-1 or VGAT rabbit antibodies were conjugated to Eupergit C1Z methacrylate microbeads (Röhm Pharmaceuticals) and used for immunoisolation as described previously (Burger et al., 1989; Takamori et al., 2000a,b). Tissue preparation (immunocytochemistry). For all procedures ethical approval was obtained in accordance with the National Act on the Use of Experimental Animals (Germany). Male adult Wistar rats (300-350 g) were anesthetized by a mixture of medetomidine (500 μg/kg, Pfizer, Orion Pharma) and ketamine (75 mg/kg, WDT) and perfused following a protocol given by Takumi et al. (1999).
Gene products: Mal2

Annotated activities:
1. activity of Mal2 [PMID 20053882]
   occurs in: synaptic vesicle membrane (part of glutamatergic synapse (part of hippocampal formation)) [PMID 20053882]
2. activity of Mal2 [PMID 20053882]
   occurs in: synaptic vesicle membrane (part of hippocampal mossy fiber to CA3 synapse) [PMID 20053882]
3. activity of Mal2 [PMID 20053882]
   occurs in: synaptic vesicle membrane (part of glutamatergic synapse (part of cerebellum)) [PMID 20053882]